# Epithelial cell lines
Organism: Homo sapiens
Source: UniProt tissue, tissue

Members (7):
GRN, LPXN, MICU1, NECTIN3, SNAI1, SSX1, SSX2